SCF-FBXO31
Signalling relations curated in SPIKE. Organism: Homo sapiens.
An ubiqitine-ligase complex involved in ccnd1 degradation.

Cancer Res. 2005 Dec 15;65(24):11304-13

Complex with members: SKP1, CUL1, FBXO31, RBX1
Downstream: SCF-FBXO31 inhibits (-) CCND1 by ubiquitination [Santra 2009, PMID 19412162]